S-adenosyl-L-methionine biosynthesis in Escherichia coli O6:K15:H31 (strain 536 / UPEC)

Class: Amino-acid biosynthesis

Sub-pathway: S-adenosyl-L-methionine from L-methionine
Step 1 of 1: S-adenosylmethionine synthase, gene metK (ECP_2935), UniProt Q0TDR0, EC 2.5.1.6
  L-methionine + ATP + H2O = S-adenosyl-L-methionine + phosphate + diphosphate [RHEA:21080]
  Cofactors: Mg(2+), K(+)
  Location: Cytoplasm
  Function: Catalyzes the formation of S-adenosylmethionine (AdoMet) from methionine and ATP. The overall synthetic reaction is composed of two sequential steps, AdoMet formation and the subsequent tripolyphosphate hydrolysis which occurs prior to release of AdoMet from the enzyme.
  Evidence for the pathway: by sequence model
